Left side:
- vanillin: CHEBI:18346; formula C8H8O3, charge 0; SMILES COc1cc(C=O)ccc1O
- NADPH [NADPH(4−)]: CHEBI:57783; formula C21H26N7O17P3, charge -4; SMILES NC(=O)C1=CN([C@@H]2O[C@H](COP(=O)([O-])OP(=O)([O-])OC[C@H]3O[C@@H](n4cnc5c(N)ncnc54)[C@H](OP(=O)([O-])[O-])[C@@H]3O)[C@@H](O)[C@H]2O)C=CC1
- H(+) [hydron]: CHEBI:15378; formula H, charge 1; SMILES [H+]
Right side:
- 4-hydroxy-3-methoxy-benzenemethanol [vanillyl alcohol]: CHEBI:18353; formula C8H10O3, charge 0; SMILES COc1cc(CO)ccc1O
- NADP(+) [NADP(3−)]: CHEBI:58349; formula C21H25N7O17P3, charge -3; SMILES NC(=O)c1ccc[n+]([C@@H]2O[C@H](COP(=O)([O-])OP(=O)([O-])OC[C@H]3O[C@@H](n4cnc5c(N)ncnc54)[C@H](OP(=O)([O-])[O-])[C@@H]3O)[C@@H](O)[C@H]2O)c1
Reaction SMILES (left to right): [H]C(=O)C1=CC(OC)=C(O)C=C1.NC(=O)C1=CN([C@@H]2O[C@H](COP(=O)([O-])OP(=O)([O-])OC[C@H]3O[C@@H](N4C=NC5=C4N=CN=C5N)[C@H](OP(=O)([O-])[O-])[C@@H]3O)[C@@H](O)[C@H]2O)C=CC1.[H+]>>COC1=CC(CO)=CC=C1O.NC(=O)C1=CC=C[N+]([C@@H]2O[C@H](COP(=O)([O-])OP(=O)([O-])OC[C@H]3O[C@@H](N4C=NC5=C4N=CN=C5N)[C@H](OP(=O)([O-])[O-])[C@@H]3O)[C@@H](O)[C@H]2O)=C1
Status: approved, chemically balanced.

Enzymes curated in Swiss-Prot (2 proteins, 2 organisms):
- Capsicum annuum (Capsicum pepper): CAD1, Cinnamyl alcohol dehydrogenase 1 (B5LAT8; physiological direction left-to-right; experimental; PMID:35858994)
- Homo sapiens (Human): AKR1B10, Aldo-keto reductase family 1 member B10 (O60218; physiological direction left-to-right; experimental; PMID:36966166)

Literature: PMID:35858994

These participants make up RHEA:76611: vanillin + NADPH + H(+) = 4-hydroxy-3-methoxy-benzenemethanol + NADP(+)
Gene Ontology function: GO:0008106 alcohol dehydrogenase (NADP+) activity
Cross-references: MetaCyc RXN-21347
Specific form of: a primary alcohol + NADP(+) = an aldehyde + NADPH + H(+) (RHEA:15937)
